GadE (Transcriptional regulator GadE, gadE, UniProt P63204)

Organism: Escherichia coli K-12

Function
Regulates the expression of several genes involved in acid resistance. Required for the expression of gadA and gadBC, among others, regardless of media or growth conditions. Binds directly to the 20 bp GAD box found in the control regions of both loci.

Reactions it takes part in
RcsB + GadE => GadE-RcsB DNA binding transcriptional activator